flavanone lyase (decyclizing)
KEGG reaction R07995

## Equation
Butein <=> Butin

## Compounds
Butein (C08578, C15H12O5)
Butin (C09614, C15H12O5)

## Substrate-product pairs
Butein / Butin (RC00718)

## Pathways
Flavonoid biosynthesis (map00941)

## Enzymes
chalcone isomerase (EC 5.5.1.6)

## Orthologs
chalcone isomerase (K01859): Arabidopsis TT5, CHIL, AT5G66220
